A compound

Properties:
  Formula: C3H5NO4
  Exact mass: 119.0219
  Mol weight: 119.08

Reactions:
  Pyruvate + this compound <=> L-Alanine + Oxomalonate (R02970, EC 2.6.1.47)

The compound described above: Aminomalonate
KEGG compound C00872
Also called: Aminomalonic acid; 2-Aminomalonic acid

Cross-references:
  CAS: 1068-84-4
  PubChem: 4129
  PDB-CCD: FGL[PDBj]
  NIKKAJI: J556H
